Text mining of the figure suggests these Homo sapiens genes: COMA, PCNA, GRP, PNKP, FEN1, POLB, LIG3, INS

Caption: A general, schematic diagram of the modeled process is shown below the Petri net. For more detailed description of places and transitions see . Shades of gray were used to mark different paths.
Paper: Petri net–based model of the human DNA base excision repair pathway. Marcin Radom, et al. PLoS One. 2019;14(9):e0217913. PMC6743755, F3
Pathway figure: Petri net–based model of the human DNA base excision repair pathway
